alpha-Maltose 1-phosphate (cpd21470) in ModelSEED biochemistry

formula C12H21O14P, charge -2, mass 422.0; SMILES O=P([O-])([O-])O[C@H]1O[C@H](CO)[C@@H](O[C@H]2O[C@H](CO)[C@@H](O)[C@H](O)[C@H]2O)[C@H](O)[C@H]1O; InChIKey VRKQBSISJQUWFI-QUYVBRFLSA-L

Synonyms: 4-O-alpha-D-glucopyranosyl-1-O-phosphonato-alpha-D-glucopyranose; alpha-D-glucopyranosyl-(1->4)-1-O-phosphonato-alpha-D-glucopyranose; alpha-maltose 1-phosphate(2-); alpha-maltose-1-phosphate

KEGG C20237; MetaCyc CPD-13997; ChEBI 63576

Formed in:
- ATP + Maltose <=> ADP + H+ + alpha-Maltose 1-phosphate (rxn16790, EC 2.7.1.175)
- ATP + alpha-Maltose <=> ADP + H+ + alpha-Maltose 1-phosphate (rxn16791, EC 2.7.1.175)
- H2O [inside] + ATP [inside] + alpha-Maltose 1-phosphate [outside] => ADP [inside] + Phosphate [inside] + H+ [inside] + alpha-Maltose 1-phosphate [inside] (rxn18549, EC 3.6.3.18)
- Phosphate => alpha-Maltose 1-phosphate (rxn23328, EC 2.4.99.16)
- Glucose-1-phosphate + ADPglucose <=> ADP + H+ + alpha-Maltose 1-phosphate (rxn41609, EC 2.4.1.342)
Consumed in:
- alpha-Maltose 1-phosphate <=> Phosphate + 2 Amylose (rxn16840, EC 2.4.99.16)
- Amylose + alpha-Maltose 1-phosphate <=> Phosphate + [(1->4)-alpha-D-glucosyl](n+2) (rxn51583)